Pathway: glycogen biosynthesis
Organism: Mycobacterium tuberculosis (strain ATCC 25177 / H37Ra)

Class: Glycan biosynthesis

Member: 1,4-alpha-glucan branching enzyme GlgB, gene glgB (MRA_1334), UniProt A5U226, EC 2.4.1.18
  Transfers a segment of a (1->4)-alpha-D-glucan chain to a primary hydroxy group in a similar glucan chain.
  Evidence for the pathway: by sequence model
Member: Glucose-1-phosphate adenylyltransferase, gene glgC (MRA_1222), UniProt A5U1R1, EC 2.7.7.27
  alpha-D-glucose 1-phosphate + ATP + H(+) = ADP-alpha-D-glucose + diphosphate [RHEA:12120]
  Evidence for the pathway: by sequence model
Member: Maltokinase, gene mak (MRA_0134), UniProt A5TYK2, EC 2.7.1.175
  D-maltose + ATP = alpha-maltose 1-phosphate + ADP + H(+) [RHEA:31915]
